MNXR168350: reaction in the MetaNetX namespace

Reaction: oxidized [electron-transfer flavoprotein] (MNXM1090203) + hexanoyl-CoA (MNXM1103616) = reduced [electron-transfer flavoprotein] (MNXM1090204) + (2E)-hexenoyl-CoA (MNXM1104717)
Not balanced or not checked.
Compounds:
- oxidized [electron-transfer flavoprotein] (MNXM1090203; rheaG:10685)
- hexanoyl-CoA (MNXM1103616; chebi:62620), C27H42N7O17P3S, charge -4, SMILES CCCCCC(=O)SCCNC(=O)CCNC(=O)[C@H](O)C(C)(C)COP(=O)([O-])OP(=O)([O-])OC[C@H]1O[C@@H](N2C=NC3=C2N=CN=C3N)[C@H](O)[C@@H]1OP(=O)([O-])[O-]
- reduced [electron-transfer flavoprotein] (MNXM1090204; rheaG:10686)
- (2E)-hexenoyl-CoA (MNXM1104717; chebi:62077), C27H40N7O17P3S, charge -4, SMILES CCC/C=C/C(=O)SCCNC(=O)CCNC(=O)[C@H](O)C(C)(C)COP(=O)([O-])OP(=O)([O-])OC[C@H]1O[C@@H](N2C=NC3=C2N=CN=C3N)[C@H](O)[C@@H]1OP(=O)([O-])[O-]

The same reaction in each source database:
- Rhea 43464: hexanoyl-CoA + oxidized [electron-transfer flavoprotein] + H(+) = (2E)-hexenoyl-CoA + reduced [electron-transfer flavoprotein]
